dichloromethane chloride-lyase (adding H2O; chloride-hydrolysing; formaldehyde-forming)
KEGG reaction R00603

## Equation
Dichloromethane + H2O <=> Formaldehyde + 2 Hydrochloric acid

## Compounds
H2O (C00001, H2O)
Formaldehyde (C00067, CH2O)
Hydrochloric acid (C01327, HCl)
Dichloromethane (C02271, CH2Cl2)

## Substrate-product pairs
Formaldehyde / Dichloromethane (RC00337)

## Pathways
Chloroalkane and chloroalkene degradation (map00625)
Microbial metabolism in diverse environments (map01120)

## Enzymes
dichloromethane dehalogenase (EC 4.5.1.3)

## Orthologs
dichloromethane dehalogenase (dcmA, K17070)

## Cross-references
RHEA: 15400
